Reaction: Adenosine 2',5'-bisphosphate + FADD <-> Enzyme-ligand complex (SABIO-RK)

Homo sapiens: [methionine synthase] reductase (EC 1.16.1.8), MTRR (Q9UBK8). Source: Mechanism of coenzyme binding to human methionine synthase reductase revealed through the crystal structure of the FNR-like module and isothermal titration calorimetry (PMID 17892308).
  - FADD + Adenosine 2',5'-bisphosphate => Enzyme-ligand complex